Carbohydrates

ModelSEED model template for fungi. Each reaction is followed by the functional roles that bring it into a model.

NADH + H2O2 + H+ => 2 H2O + NAD (rxn00066; conditional)
  requires: NADH peroxidase (EC 1.11.1.1)
NAD + D-mannitol, 1-(dihydrogenphosphate) <=> NADH + H+ + D-fructose-6-phosphate (rxn00546; conditional)
  requires: Mannitol-1-phosphate 5-dehydrogenase (EC 1.1.1.17) OR mannitol-1-phosphate 5-dehydrogenase (EC 1.1.1.17)
PPi + D-fructose-6-phosphate <=> Phosphate + H+ + D-fructose-1,6-bisphosphate (rxn00551; conditional)
  requires: Pyrophosphate--fructose 6-phosphate 1-phosphotransferase, beta subunit (EC 2.7.1.90) OR Pyrophosphate--fructose 6-phosphate 1-phosphotransferase, alpha subunit (EC 2.7.1.90)
ATP + CoA + Propionate <=> PPi + AMP + Propionyl-CoA (rxn00674; conditional)
  requires: Propionate--CoA ligase (EC 6.2.1.17)
Phosphoenolpyruvate + Glycerone <=> Pyruvate + Glycerone-phosphate (rxn00745; conditional)
  requires: DHA-specific IIA component OR DHA-specific EI component OR Phosphoenolpyruvate-dihydroxyacetone phosphotransferase (EC 2.7.1.121), subunit DhaM OR Phosphoenolpyruvate-dihydroxyacetone phosphotransferase (EC 2.7.1.121), ADP-binding subunit DhaL OR DHA-specific phosphocarrier protein HPr OR Phosphoenolpyruvate-dihydroxyacetone phosphotransferase (EC 2.7.1.121), dihydroxyacetone binding subunit DhaK OR phosphoenolpyruvate---glycerone phosphotransferase (EC 2.7.1.121)
Pyruvate + H+ <=> CO2 + Acetaldehyde (rxn00168; conditional)
  requires: Pyruvate decarboxylase (EC 4.1.1.1) OR pyruvate decarboxylase (EC 4.1.1.1)
NAD + CoA + ACTN <=> NADH + Acetyl-CoA + H+ + Acetaldehyde (rxn09953; conditional)
  requires: Dihydrolipoamide dehydrogenase of acetoin dehydrogenase (EC 1.8.1.4) AND Acetoin dehydrogenase E1 component beta-subunit (EC 1.2.4.-) AND Dihydrolipoamide acetyltransferase component (E2) of acetoin dehydrogenase complex (EC 2.3.1.-) AND Acetoin dehydrogenase E1 component alpha-subunit (EC 1.2.4.-)
H2O + 1,3-Bisphospho-D-glycerate => Phosphate + H+ + 3-Phosphoglycerate (rxn01103; conditional)
  requires: Acylphosphate phosphohydrolase (EC 3.6.1.7), putative
NAD + Dihydrolipoamide <=> NADH + H+ + Lipoamide (rxn01241; conditional)
  requires: Dihydrolipoamide dehydrogenase of acetoin dehydrogenase (EC 1.8.1.4) OR Dihydrolipoamide dehydrogenase of branched-chain alpha-keto acid dehydrogenase (EC 1.8.1.4) OR Dihydrolipoamide dehydrogenase of 2-oxoglutarate dehydrogenase (EC 1.8.1.4) OR Putative Dihydrolipoamide dehydrogenase (EC 1.8.1.4) OR Dihydrolipoamide dehydrogenase (EC 1.8.1.4) OR Dihydrolipoamide dehydrogenase of pyruvate dehydrogenase complex (EC 1.8.1.4)
H2O + Brachiose => 2 D-Glucose (rxn01259; conditional)
  requires: Oligo-1,6-glucosidase (EC 3.2.1.10)
D-Glucose <=> D-Fructose (rxn00223; conditional)
  requires: Xylose isomerase (EC 5.3.1.5)
ATP + D-Fructose <=> ADP + H+ + D-fructose-6-phosphate (rxn00547; conditional)
  requires: Fructokinase (EC 2.7.1.4)
NAD + 3-Hydroxyisobutyrate <=> NADH + H+ + 3-Oxo-2-methylpropanoate (rxn01480; conditional)
  requires: 3-hydroxyisobutyrate dehydrogenase (EC 1.1.1.31) OR 3-hydroxyacyl-CoA dehydrogenase (EC 1.1.1.35)
NADP + 1,2-Propanediol <=> NADPH + H+ + Lactaldehyde (rxn01879; conditional)
  requires: Putative iron-containing NADPH-dependent propanol dehydrogenase OR aldehyde reductase (EC 1.1.1.21)
O2 + 2 Isobutyryl-CoA => 2 H2O + 2 Methacrylyl-CoA (rxn01923; conditional)
  requires: Butyryl-CoA dehydrogenase (EC 1.3.99.2)
H+ + ALCTT => CO2 + ACTN (rxn02113; conditional)
  requires: Alpha-acetolactate decarboxylase (EC 4.1.1.5)
O2 + 2 2-Methylbutyryl-CoA => 2 H2O + 2 Tiglyl-CoA (rxn02268; conditional)
  requires: Acyl-CoA dehydrogenase, short-chain specific (EC 1.3.99.2) OR Butyryl-CoA dehydrogenase (EC 1.3.99.2)
NAD + (S,S)-2,3-Butanediol <=> NADH + H+ + (S)-Acetoin (rxn02632; conditional)
  requires: 2,3-butanediol dehydrogenase, R-alcohol forming, (R)- and (S)-acetoin-specific (EC 1.1.1.4) OR 2,3-butanediol dehydrogenase, S-alcohol forming, (S)-acetoin-specific (EC 1.1.1.76)
ATP + DKH <=> ADP + H+ + DKHP (rxn03932; conditional)
  requires: 5-keto-2-deoxygluconokinase (EC 2.7.1.92) AND 5-deoxy-glucuronate isomerase (EC 5.3.1.-)
Phosphoenolpyruvate [inside] + N-Acetyl-D-glucosamine [outside] <=> Pyruvate [inside] + N-Acetyl-D-glucosamine 6-phosphate [inside] (rxn05485; conditional)
  requires: Phosphoenolpyruvate-protein phosphotransferase of PTS system (EC 2.7.3.9) AND Phosphocarrier protein of PTS system AND PTS system, N-acetylglucosamine-specific IIB component (EC 2.7.1.69) AND PTS system, N-acetylglucosamine-specific IIC component (EC 2.7.1.69)
Phosphoenolpyruvate [inside] + Dulcose [outside] <=> Pyruvate [inside] + Galactitol 1-phosphate [inside] (rxn05567; conditional)
  requires: PTS system, galactitol-specific IIA component (EC 2.7.1.69) AND PTS system, galactitol-specific IIB component (EC 2.7.1.69) AND Phosphoenolpyruvate-protein phosphotransferase of PTS system (EC 2.7.3.9) AND Phosphocarrier protein of PTS system AND PTS system, galactitol-specific IIC component (EC 2.7.1.69)
TPP + ALCTT <=> Pyruvate + 2-Hydroxyethyl-ThPP (rxn02185; conditional)
  requires: Acetolactate synthase, catabolic (EC 2.2.1.6) OR Acetolactate synthase small subunit (EC 2.2.1.6), Xanthomonadales type OR Acetolactate synthase small subunit (EC 2.2.1.6), predicted, Archaeal type 2 OR Acetolactate synthase small subunit (EC 2.2.1.6), predicted, Archaeal type OR Acetolactate synthase small subunit (EC 2.2.1.6), predicted OR (Acetolactate synthase small subunit (EC 2.2.1.6) AND Acetolactate synthase large subunit (EC 2.2.1.6)) OR acetolactate synthase (EC 2.2.1.6)
2-Oxobutyrate + 2-Hydroxyethyl-ThPP <=> TPP + 2-Aceto-2-hydroxybutanoate (rxn03194; conditional)
  requires: Acetolactate synthase small subunit (EC 2.2.1.6), predicted, Archaeal type OR (Acetolactate synthase small subunit (EC 2.2.1.6) AND Acetolactate synthase large subunit (EC 2.2.1.6)) OR Acetolactate synthase small subunit (EC 2.2.1.6), Xanthomonadales type OR Acetolactate synthase small subunit (EC 2.2.1.6), predicted OR Acetolactate synthase small subunit (EC 2.2.1.6), predicted, Archaeal type 2 OR acetolactate synthase (EC 2.2.1.6)
Phosphoenolpyruvate [inside] + Ursin [outside] <=> Pyruvate [inside] + Arbutin-6P [inside] (rxn05501; conditional)
  requires: PTS system, beta-glucoside-specific IIC component (EC 2.7.1.69) AND Phosphoenolpyruvate-protein phosphotransferase of PTS system (EC 2.7.3.9) AND Phosphocarrier protein of PTS system AND PTS system, beta-glucoside-specific IIA component (EC 2.7.1.69) AND PTS system, beta-glucoside-specific IIB component (EC 2.7.1.69)
Phosphoenolpyruvate [inside] + CELB [outside] <=> Pyruvate [inside] + cellobiose 6-phoshate [inside] (rxn05518; conditional)
  requires: (PTS system, cellobiose-specific IIA component (EC 2.7.1.69) AND PTS system, cellobiose-specific IIC component (EC 2.7.1.69)) OR PTS system, cellobiose-specific IIB component (EC 2.7.1.69)
H2O + cellobiose 6-phoshate => D-Glucose + D-glucose-6-phosphate (rxn00608; conditional)
  requires: 6-phospho-beta-glucosidase (EC 3.2.1.86)
NADP + D-glucose-6-phosphate => NADPH + H+ + 6-phospho-D-glucono-1-5-lactone (rxn00604; conditional)
  requires: Glucose-6-phosphate 1-dehydrogenase (EC 1.1.1.49) OR glucose-6-phosphate dehydrogenase (EC 1.1.1.49)
Formate [inside] + H+ [inside] => Formate [outside] + H+ [outside] (rxn05559; conditional)
  requires: formate/nitrite transporter family protein OR Formate efflux transporter (TC 2.A.44 family)
Phosphoenolpyruvate [inside] + Salicin [outside] <=> Pyruvate [inside] + Salicin-6P [inside] (rxn05647; conditional)
  requires: PTS system, beta-glucoside-specific IIC component (EC 2.7.1.69) AND Phosphoenolpyruvate-protein phosphotransferase of PTS system (EC 2.7.3.9) AND Phosphocarrier protein of PTS system AND PTS system, beta-glucoside-specific IIA component (EC 2.7.1.69) AND PTS system, beta-glucoside-specific IIB component (EC 2.7.1.69)
NADH + H+ + (2E)-Hexadecenoyl-CoA => NAD + Palmitoyl-CoA (rxn05732; conditional)
  requires: Acyl-CoA dehydrogenase, short-chain specific (EC 1.3.99.2)
H2O + NAD + Aminoacetaldehyde => NADH + Glycine + 2 H+ (rxn05735; conditional)
  requires: Aldehyde dehydrogenase (EC 1.2.1.3)
CO2 + H+ + Succinyl-CoA + Reducedferredoxin <=> CoA + 2-Oxoglutarate + Oxidizedferredoxin (rxn05939; conditional)
  requires: 2-oxoglutarate oxidoreductase, delta subunit, putative (EC 1.2.7.3) OR 2-oxoglutarate oxidoreductase, gamma subunit (EC 1.2.7.3) OR 2-oxoglutarate oxidoreductase, alpha subunit (EC 1.2.7.3) OR 2-oxoglutarate oxidoreductase, beta subunit (EC 1.2.7.3)
2-Oxoglutarate [outside] + H+ [outside] <=> 2-Oxoglutarate [inside] + H+ [inside] (rxn05493; conditional)
  requires: 2-oxoglutarate/malate translocator OR Alpha-ketoglutarate permease
NADH + H+ + Ubiquinone-8 => NAD + Ubiquinol-8 (rxn08975; conditional)
  requires: NADH dehydrogenase (EC 1.6.99.3) OR NADH dehydrogenase, subunit 5
NADH + H+ + 2-Demethylmenaquinone 8 => NAD + 2-Demethylmenaquinol 8 (rxn08976; conditional)
  requires: NADH dehydrogenase (EC 1.6.99.3) OR NADH dehydrogenase, subunit 5
Glycerol-3-phosphate + 2-Demethylmenaquinone 8 => Glycerone-phosphate + 2-Demethylmenaquinol 8 (rxn08558; conditional)
  requires: Aerobic glycerol-3-phosphate dehydrogenase (EC 1.1.5.3) OR (Anaerobic glycerol-3-phosphate dehydrogenase subunit A (EC 1.1.5.3) AND Anaerobic glycerol-3-phosphate dehydrogenase subunit B (EC 1.1.5.3))
Glycerol-3-phosphate + Menaquinone 8 => Glycerone-phosphate + Menaquinol 8 (rxn08557; conditional)
  requires: (Anaerobic glycerol-3-phosphate dehydrogenase subunit A (EC 1.1.5.3) AND Anaerobic glycerol-3-phosphate dehydrogenase subunit B (EC 1.1.5.3)) OR Aerobic glycerol-3-phosphate dehydrogenase (EC 1.1.5.3)
Glycolate + Menaquinone 8 => Glyoxalate + Menaquinol 8 (rxn08656; conditional)
  requires: Glycolate dehydrogenase (EC 1.1.99.14), subunit GlcD AND Glycolate dehydrogenase (EC 1.1.99.14), FAD-binding subunit GlcE AND Glycolate dehydrogenase (EC 1.1.99.14), iron-sulfur subunit GlcF
H+ [outside] + Glycolate [outside] <=> H+ [inside] + Glycolate [inside] (rxn05470; conditional)
  requires: Glycolate permease
Glycolate + Ubiquinone-8 => Glyoxalate + Ubiquinol-8 (rxn08655; conditional)
  requires: Glycolate dehydrogenase (EC 1.1.99.14), subunit GlcD AND Glycolate dehydrogenase (EC 1.1.99.14), FAD-binding subunit GlcE AND Glycolate dehydrogenase (EC 1.1.99.14), iron-sulfur subunit GlcF
H2O + NAD + Glyoxalate <=> NADH + 2 H+ + Oxalate (rxn05734; conditional)
  requires: Aldehyde dehydrogenase (EC 1.2.1.3)
H2O + alpha-Methyl-D-glucoside <=> D-Glucose + Methanol (rxn09978; conditional)
  requires: Beta-glucosidase (EC 3.2.1.21)
H2O [inside] + ATP [inside] + D-Glucose [outside] => ADP [inside] + Phosphate [inside] + D-Glucose [inside] + H+ [inside] (rxn05147; conditional)
  requires: (Multiple sugar ABC transporter, substrate-binding protein AND Multiple sugar ABC transporter, membrane-spanning permease protein MsmF AND Multiple sugar ABC transporter, membrane-spanning permease protein MsmG) OR Multiple sugar ABC transporter, ATP-binding protein
H2O [inside] + D-Glucose [inside] + Ubiquinone-8 [outside] => H+ [inside] + GLCN [inside] + Ubiquinol-8 [outside] (rxn10116; conditional)
  requires: Soluble aldose sugar dehydrogenase, PQQ-dependent (EC 1.1.5.-) OR Glucose dehydrogenase, PQQ-dependent (EC 1.1.5.2)
NADP + GLCN <=> NADPH + H+ + 5-Dehydrogluconate (rxn01278; conditional)
  requires: 5-keto-D-gluconate 5-reductase (EC 1.1.1.69) OR gluconate 5-dehydrogenase (EC 1.1.1.69)
NAD + L-Idonate <=> NADH + H+ + 5-Dehydrogluconate (rxn03953; conditional)
  requires: L-idonate 5-dehydrogenase (EC 1.1.1.264)
NADP + L-Idonate <=> NADPH + H+ + 5-Dehydrogluconate (rxn03954; conditional)
  requires: L-idonate 5-dehydrogenase (EC 1.1.1.264) OR L-idonate 2-dehydrogenase (EC 1.1.1.128)
H2O + beta-Methylglucoside <=> D-Glucose + Methanol (rxn09979; conditional)
  requires: Beta-glucosidase (EC 3.2.1.21)
Maltose + Amylotriose <=> D-Glucose + Maltotetraose (rxn08126; conditional)
  requires: 4-alpha-glucanotransferase (amylomaltase) (EC 2.4.1.25)
Maltose + Maltotetraose <=> D-Glucose + Maltopentaose (rxn08127; conditional)
  requires: 4-alpha-glucanotransferase (amylomaltase) (EC 2.4.1.25)
Maltose + Maltopentaose <=> D-Glucose + Maltohexaose (rxn08128; conditional)
  requires: 4-alpha-glucanotransferase (amylomaltase) (EC 2.4.1.25)
Maltose + Maltohexaose <=> D-Glucose + Maltoheptaose (rxn08129; conditional)
  requires: 4-alpha-glucanotransferase (amylomaltase) (EC 2.4.1.25)
H2O + Maltoheptaose <=> D-Glucose + Maltohexaose (rxn08936; conditional)
  requires: Oligo-1,6-glucosidase (EC 3.2.1.10)
H2O + Maltohexaose <=> D-Glucose + Maltopentaose (rxn08935; conditional)
  requires: Oligo-1,6-glucosidase (EC 3.2.1.10)
H2O + Maltopentaose <=> D-Glucose + Maltotetraose (rxn08934; conditional)
  requires: Oligo-1,6-glucosidase (EC 3.2.1.10)
H2O + Maltotetraose <=> D-Glucose + Amylotriose (rxn08933; conditional)
  requires: Oligo-1,6-glucosidase (EC 3.2.1.10)
H2O [inside] + ATP [inside] + Amylotriose [outside] => ADP [inside] + Phosphate [inside] + H+ [inside] + Amylotriose [inside] (rxn05608; conditional)
  requires: Maltoporin (maltose/maltodextrin high-affinity receptor, phage lambda receptor protein) OR (Maltose/maltodextrin transport ATP-binding protein MalK (EC 3.6.3.19) AND Maltose/maltodextrin ABC transporter, substrate binding periplasmic protein MalE AND Maltose/maltodextrin ABC transporter, permease protein MalF AND Maltose/maltodextrin ABC transporter, permease protein MalG)
H2O + Amylotriose <=> D-Glucose + Maltose (rxn05746; conditional)
  requires: Oligo-1,6-glucosidase (EC 3.2.1.10)
H2O [inside] + ATP [inside] + Maltose [outside] => ADP [inside] + Phosphate [inside] + H+ [inside] + Maltose [inside] (rxn05170; conditional)
  requires: Maltoporin (maltose/maltodextrin high-affinity receptor, phage lambda receptor protein) OR Maltose/maltodextrin transport ATP-binding protein MalK (EC 3.6.3.19) OR (Multiple sugar ABC transporter, substrate-binding protein AND Multiple sugar ABC transporter, membrane-spanning permease protein MsmF AND Multiple sugar ABC transporter, membrane-spanning permease protein MsmG) OR Multiple sugar ABC transporter, ATP-binding protein OR (Predicted rhamnose oligosaccharide ABC transport system, permease component 2 AND Predicted rhamnose oligosaccharide ABC transport system, substrate-binding component AND Predicted rhamnose oligosaccharide ABC transport system, permease component) OR (Maltose/maltodextrin ABC transporter, substrate binding periplasmic protein MalE AND Maltose/maltodextrin ABC transporter, permease protein MalF AND Maltose/maltodextrin ABC transporter, permease protein MalG)
5 H2O + Dextrin => 6 D-Glucose (rxn09989; conditional)
  requires: Oligo-1,6-glucosidase (EC 3.2.1.10)
NADH + H+ + (2E)-Hexenoyl-CoA => NAD + Hexanoyl-CoA (rxn10010; conditional)
  requires: Acyl-CoA dehydrogenase, short-chain specific (EC 1.3.99.2)
NADH + H+ + (2E)-Octenoyl-CoA => NAD + Octanoyl-CoA (rxn10011; conditional)
  requires: Acyl-CoA dehydrogenase, short-chain specific (EC 1.3.99.2)
NADH + H+ + (2E)-Decenoyl-CoA => NAD + Decanoyl-CoA (rxn10012; conditional)
  requires: Acyl-CoA dehydrogenase, short-chain specific (EC 1.3.99.2)
NADH + H+ + (2E)-Dodecenoyl-CoA => NAD + Lauroyl-CoA (rxn10013; conditional)
  requires: Acyl-CoA dehydrogenase, short-chain specific (EC 1.3.99.2)
NADH + H+ + (2E)-Tetradecenoyl-CoA => NAD + Myristoyl-CoA (rxn10014; conditional)
  requires: Acyl-CoA dehydrogenase, short-chain specific (EC 1.3.99.2)
Succinate [outside] + 2 H+ [outside] => Succinate [inside] + 2 H+ [inside] (rxn10154; conditional)
  requires: Aerobic C4-dicarboxylate transporter for fumarate, L-malate, D-malate, succunate, aspartate
Succinate [outside] + 3 H+ [outside] <=> Succinate [inside] + 3 H+ [inside] (rxn10157; conditional)
  requires: C4-dicarboxylate transporter DcuB AND C4-dicarboxylate transporter DcuA
Ubiquinone-8 + tricarballylate <=> cis-Aconitate + Ubiquinol-8 (rxn12500; conditional)
  requires: TcuA: flavoprotein used to oxidize tricarballylate to cis-aconitate AND TcuB: works with TcuA to oxidize tricarballylate to cis-aconitate
H2O + Glucose-1-phosphate => Phosphate + D-Glucose (rxn00221; conditional)
  requires: Glucose-1-phosphatase (EC 3.1.3.10)
Citrate => Acetate + Oxaloacetate (rxn00265; conditional)
  requires: Citrate lyase alpha chain (EC 4.1.3.6) OR Citrate lyase beta chain (EC 4.1.3.6) OR Citrate lyase gamma chain, acyl carrier protein (EC 4.1.3.6) OR citrate (pro-3S)-lyase (EC 4.1.3.6)
L-Malate + Menaquinone 8 => Oxaloacetate + Menaquinol 8 (rxn08901; conditional)
  requires: Malate:quinone oxidoreductase (EC 1.1.5.4)
NADH + H+ + Menaquinone 8 => NAD + Menaquinol 8 (rxn08971; conditional)
  requires: NADH dehydrogenase (EC 1.6.99.3) OR NADH dehydrogenase, subunit 5
UDP-glucose + D-glucose-6-phosphate <=> UDP + H+ + Trehalose 6-phosphate (rxn00605; conditional)
  requires: Alpha,alpha-trehalose-phosphate synthase [UDP-forming] (EC 2.4.1.15)
Phosphate + Trehalose 6-phosphate <=> D-glucose-6-phosphate + beta-D-Glucose 1-phosphate (rxn04020; conditional)
  requires: Trehalose 6-phosphate phosphorylase (EC 2.4.1.216)
Inositol 1-phosphate <=> D-glucose-6-phosphate (rxn00609; conditional)
  requires: Inositol-1-phosphate synthase (EC 5.5.1.4)
Glycerol => H2O + Lactaldehyde (rxn00769; conditional)
  requires: Glycerol dehydratase medium subunit (EC 4.2.1.30) OR Glycerol dehydratase large subunit (EC 4.2.1.30) OR Glycerol dehydratase small subunit (EC 4.2.1.30)
H2O [inside] + ATP [inside] + Glycerol-3-phosphate [outside] => ADP [inside] + Phosphate [inside] + H+ [inside] + Glycerol-3-phosphate [inside] (rxn05158; conditional)
  requires: Glycerol-3-phosphate ABC transporter, ATP-binding protein UgpC (TC 3.A.1.1.3) OR Glycerol-3-phosphate ABC transporter, periplasmic glycerol-3-phosphate-binding protein (TC 3.A.1.1.3) OR Glycerol-3-phosphate ABC transporter, permease protein UgpE (TC 3.A.1.1.3) OR Glycerol-3-phosphate ABC transporter, permease protein UgpA (TC 3.A.1.1.3)
H+ [outside] + Glycerol-3-phosphate [outside] <=> H+ [inside] + Glycerol-3-phosphate [inside] (rxn05578; conditional)
  requires: Glycerol-3-phosphate transporter
Glycerol-3-phosphate + Ubiquinone-8 => Glycerone-phosphate + Ubiquinol-8 (rxn08556; conditional)
  requires: (Anaerobic glycerol-3-phosphate dehydrogenase subunit A (EC 1.1.5.3) AND Anaerobic glycerol-3-phosphate dehydrogenase subunit B (EC 1.1.5.3)) OR Aerobic glycerol-3-phosphate dehydrogenase (EC 1.1.5.3)
H2O [inside] + ATP [inside] + D-Ribose [outside] => ADP [inside] + Phosphate [inside] + H+ [inside] + D-Ribose [inside] (rxn05160; conditional)
  requires: (Ribose ABC transport system, ATP-binding protein RbsA (TC 3.A.1.2.1) AND Ribose ABC transport system, periplasmic ribose-binding protein RbsB (TC 3.A.1.2.1) AND Ribose ABC transport system, permease protein RbsC (TC 3.A.1.2.1) AND Ribose ABC transport system, high affinity permease RbsD (TC 3.A.1.2.1)) OR Putative ribose uptake protein RbsU, GRP transporter family (TC 2.A.7.5)
H2O [inside] + ATP [inside] + D-Ribose [inside] => ADP [inside] + Phosphate [inside] + H+ [inside] + D-Ribose [outside] (rxn05644; conditional)
  requires: Ribose ABC transport system, ATP-binding protein RbsA (TC 3.A.1.2.1) AND Ribose ABC transport system, periplasmic ribose-binding protein RbsB (TC 3.A.1.2.1) AND Ribose ABC transport system, permease protein RbsC (TC 3.A.1.2.1) AND Ribose ABC transport system, high affinity permease RbsD (TC 3.A.1.2.1)
H+ [outside] + Cytidine [outside] <=> H+ [inside] + Cytidine [inside] (rxn05198; conditional)
  requires: Nucleoside permease NupC OR Nucleoside permease nupG
H+ [outside] + Uridine [outside] <=> H+ [inside] + Uridine [inside] (rxn05199; conditional)
  requires: Nucleoside permease NupC OR Nucleoside permease nupG
H+ [outside] + Thymidine [outside] <=> H+ [inside] + Thymidine [inside] (rxn05200; conditional)
  requires: Nucleoside permease NupC OR Nucleoside permease nupG
H+ [outside] + Deoxycytidine [outside] <=> H+ [inside] + Deoxycytidine [inside] (rxn05205; conditional)
  requires: Nucleoside permease NupC OR Nucleoside permease nupG
L-Malate [outside] + Na+ [outside] <=> L-Malate [inside] + Na+ [inside] (rxn05207; conditional)
  requires: Malate Na(+) symporter OR 2-oxoglutarate/malate translocator
H+ [inside] + L-Malate [inside] + D-Lactate [outside] + Na+ [outside] <=> H+ [outside] + L-Malate [outside] + D-Lactate [inside] + Na+ [inside] (rxn05208; conditional)
  requires: Malate Na(+) symporter
2 H+ [outside] + L-Malate [outside] + L-Lactate [inside] + Na+ [inside] <=> 2 H+ [inside] + L-Malate [inside] + L-Lactate [outside] + Na+ [outside] (rxn05604; conditional)
  requires: Malate Na(+) symporter
H+ [outside] + L-Lactate [outside] <=> H+ [inside] + L-Lactate [inside] (rxn05602; conditional)
  requires: L-lactate permease
Ca2+ [outside] + H+ [outside] + Citrate [outside] <=> Ca2+ [inside] + H+ [inside] + Citrate [inside] (rxn05213; conditional)
  requires: Ca(2+) Citrate symporter (TC 2.A.11.1.2)
H+ [outside] + Citrate [outside] + Mg [outside] <=> H+ [inside] + Citrate [inside] + Mg [inside] (rxn05214; conditional)
  requires: Mg(2+) Citrate transporter (TC 2.A.11.1.1)
H+ [outside] + Mg [outside] + Isocitrate [outside] <=> H+ [inside] + Mg [inside] + Isocitrate [inside] (rxn05589; conditional)
  requires: Mg(2+) Citrate transporter (TC 2.A.11.1.1)
H+ [outside] + Inosine [outside] <=> H+ [inside] + Inosine [inside] (rxn05316; conditional)
  requires: Nucleoside permease NupC OR Nucleoside permease nupG
H+ [outside] + Deoxyadenosine [outside] <=> H+ [inside] + Deoxyadenosine [inside] (rxn05317; conditional)
  requires: Nucleoside permease nupG AND Nucleoside permease NupC
H+ [outside] + Adenosine [outside] <=> H+ [inside] + Adenosine [inside] (rxn05318; conditional)
  requires: Nucleoside permease NupC OR Nucleoside permease nupG
H2O [inside] + ATP [inside] + Thyminose [outside] => ADP [inside] + Phosphate [inside] + H+ [inside] + Thyminose [inside] (rxn05549; conditional)
  requires: Ribose ABC transport system, ATP-binding protein RbsA (TC 3.A.1.2.1) AND Ribose ABC transport system, periplasmic ribose-binding protein RbsB (TC 3.A.1.2.1) AND Ribose ABC transport system, permease protein RbsC (TC 3.A.1.2.1) AND Ribose ABC transport system, high affinity permease RbsD (TC 3.A.1.2.1)
H+ [outside] + Aminoethanol [outside] <=> H+ [inside] + Aminoethanol [inside] (rxn05551; conditional)
  requires: Ethanolamine permease
2 Phosphate [inside] + D-glucose-6-phosphate [outside] <=> 2 Phosphate [outside] + D-glucose-6-phosphate [inside] (rxn05563; conditional)
  requires: Hexose phosphate transport protein UhpT
H2O + Arbutin-6P <=> D-glucose-6-phosphate + Quinol (rxn08025; conditional)
  requires: 6-phospho-beta-glucosidase (EC 3.2.1.86)
H+ [outside] + D-Mucic acid [outside] <=> H+ [inside] + D-Mucic acid [inside] (rxn05565; conditional)
  requires: D-glucarate permease OR D-galactarate permease
H+ [outside] + GLCN [outside] <=> H+ [inside] + GLCN [inside] (rxn05571; conditional)
  requires: L-idonate, D-gluconate, 5-keto-D-gluconate transporter OR High-affinity gluconate transporter GntT OR Gluconate permease, Bsu4004 homolog
H+ [outside] + D-Glucarate [outside] <=> H+ [inside] + D-Glucarate [inside] (rxn05572; conditional)
  requires: D-glucarate permease OR D-galactarate permease
Glycerol [inside] <=> Glycerol [outside] (rxn05581; conditional)
  requires: Glycerol uptake facilitator protein
H+ [outside] + L-Inositol [outside] <=> H+ [inside] + L-Inositol [inside] (rxn05593; conditional)
  requires: Major myo-inositol transporter IolT OR Minor myo-inositol transporter IolF
H+ [outside] + L-Malate [outside] <=> H+ [inside] + L-Malate [inside] (rxn05605; conditional)
  requires: Anaerobic C4-dicarboxylate transporter DcuB OR C4-dicarboxylate transport protein OR 2-oxoglutarate/malate translocator
L-Malate + Ubiquinone-8 => Oxaloacetate + Ubiquinol-8 (rxn08900; conditional)
  requires: Malate:quinone oxidoreductase (EC 1.1.5.4)
H+ [outside] + Melibiose [outside] <=> H+ [inside] + Melibiose [inside] (rxn05612; conditional)
  requires: Melibiose carrier protein, Na+/melibiose symporter
H+ [outside] + L-Rhamnose [outside] <=> H+ [inside] + L-Rhamnose [inside] (rxn05646; conditional)
  requires: L-rhamnose-proton symporter
H+ [outside] + Sorbitol [outside] <=> H+ [inside] + Sorbitol [inside] (rxn05648; conditional)
  requires: Glucitol/sorbitol-specific transport protein gutA
Phosphoenolpyruvate [inside] + Sorbitol [outside] <=> Pyruvate [inside] + D-glucitol 6-phosphate [inside] (rxn10184; conditional)
  requires: PTS system, glucitol/sorbitol-specific IIC component (EC 2.7.1.69) AND Phosphoenolpyruvate-protein phosphotransferase of PTS system (EC 2.7.3.9) AND Phosphocarrier protein of PTS system AND PTS system, glucitol/sorbitol-specific IIB component and second of two IIC components (EC 2.7.1.69) AND PTS system, glucitol/sorbitol-specific IIA component (EC 2.7.1.69)
H+ [outside] + 2-keto-3-deoxygluconate [outside] <=> H+ [inside] + 2-keto-3-deoxygluconate [inside] (rxn05681; conditional)
  requires: 2-keto-3-deoxygluconate permease (KDG permease)
Phosphate + Glycogen <=> Glucose-1-phosphate + glycogen(n-1) (rxn05740; conditional)
  requires: Maltodextrin phosphorylase (EC 2.4.1.1) OR Glycogen phosphorylase (EC 2.4.1.1)
ADPglucose + glycogen(n-1) <=> ADP + Glycogen (rxn08615; conditional)
  requires: Glycogen synthase, ADP-glucose transglucosylase (EC 2.4.1.21)
Glycolate + 2-Demethylmenaquinone 8 => Glyoxalate + 2-Demethylmenaquinol 8 (rxn08657; conditional)
  requires: Glycolate dehydrogenase (EC 1.1.99.14), subunit GlcD AND Glycolate dehydrogenase (EC 1.1.99.14), FAD-binding subunit GlcE AND Glycolate dehydrogenase (EC 1.1.99.14), iron-sulfur subunit GlcF
D-Lactate + Ubiquinone-8 => Pyruvate + Ubiquinol-8 (rxn08783; conditional)
  requires: D-lactate dehydrogenase (EC 1.1.1.28)
Phosphate + Maltopentaose <=> Glucose-1-phosphate + Maltotetraose (rxn08941; conditional)
  requires: Maltodextrin phosphorylase (EC 2.4.1.1)
Phosphate + Maltohexaose <=> Glucose-1-phosphate + Maltopentaose (rxn08942; conditional)
  requires: Maltodextrin phosphorylase (EC 2.4.1.1)
Phosphate + Maltoheptaose <=> Glucose-1-phosphate + Maltohexaose (rxn08943; conditional)
  requires: Maltodextrin phosphorylase (EC 2.4.1.1)
H2O [inside] + ATP [inside] + Maltohexaose [outside] => ADP [inside] + Phosphate [inside] + H+ [inside] + Maltohexaose [inside] (rxn10174; conditional)
  requires: Maltoporin (maltose/maltodextrin high-affinity receptor, phage lambda receptor protein) OR Maltose/maltodextrin ABC transporter, permease protein MalF OR Maltose/maltodextrin ABC transporter, permease protein MalG OR Maltose/maltodextrin transport ATP-binding protein MalK (EC 3.6.3.19) OR Maltose/maltodextrin ABC transporter, substrate binding periplasmic protein MalE
D-Gulitol [outside] <=> D-Gulitol [inside] (rxn09661; conditional)
  requires: Glucitol/sorbitol-specific transport protein gutA
H+ [outside] + Deoxyuridine [outside] <=> H+ [inside] + Deoxyuridine [inside] (rxn09685; conditional)
  requires: Nucleoside permease NupC OR Nucleoside permease nupG
H+ [outside] + Deoxyinosine [outside] <=> H+ [inside] + Deoxyinosine [inside] (rxn09687; conditional)
  requires: Nucleoside permease NupC OR Nucleoside permease nupG
H+ [outside] + Deoxyguanosine [outside] <=> H+ [inside] + Deoxyguanosine [inside] (rxn09688; conditional)
  requires: Nucleoside permease NupC OR Nucleoside permease nupG
H2O + Salicin-6P => D-glucose-6-phosphate + Saligenin (rxn09992; conditional)
  requires: 6-phospho-beta-glucosidase (EC 3.2.1.86)
Succinate [inside] + Citrate [outside] <=> Succinate [outside] + Citrate [inside] (rxn10150; conditional)
  requires: Citrate Succinate antiporter (TC 2.A.47.3.2)
L-Aspartate [outside] + 2 H+ [outside] <=> L-Aspartate [inside] + 2 H+ [inside] (rxn10151; conditional)
  requires: Aerobic C4-dicarboxylate transporter for fumarate, L-malate, D-malate, succunate, aspartate
L-Aspartate [outside] + 3 H+ [outside] <=> L-Aspartate [inside] + 3 H+ [inside] (rxn10155; conditional)
  requires: C4-dicarboxylate transporter DcuB AND C4-dicarboxylate transporter DcuA
2 H+ [outside] + Fumarate [outside] <=> 2 H+ [inside] + Fumarate [inside] (rxn10152; conditional)
  requires: Aerobic C4-dicarboxylate transporter for fumarate, L-malate, D-malate, succunate, aspartate
2 H+ [outside] + L-Malate [outside] <=> 2 H+ [inside] + L-Malate [inside] (rxn10153; conditional)
  requires: Aerobic C4-dicarboxylate transporter for fumarate, L-malate, D-malate, succunate, aspartate
H+ [outside] + D-Galactonate [outside] <=> H+ [inside] + D-Galactonate [inside] (rxn10160; conditional)
  requires: D-galactonate transporter
H+ [outside] + L-Idonate [outside] <=> H+ [inside] + L-Idonate [inside] (rxn10167; conditional)
  requires: L-idonate, D-gluconate, 5-keto-D-gluconate transporter
H+ [outside] + LACT [outside] <=> H+ [inside] + LACT [inside] (rxn10169; conditional)
  requires: Lactose permease
Phosphoenolpyruvate [inside] + LACT [outside] <=> Pyruvate [inside] + Lactose-6-phosphate [inside] (rxn10865; conditional)
  requires: PTS system, lactose-specific IIC component (EC 2.7.1.69) OR PTS system, lactose-specific IIA component (EC 2.7.1.69) OR PTS system, lactose-specific IIB component (EC 2.7.1.69)
2 Phosphate [inside] + D-mannose-6-phosphate [outside] <=> 2 Phosphate [outside] + D-mannose-6-phosphate [inside] (rxn10187; conditional)
  requires: Hexose phosphate transport protein UhpT
2 Phosphate [inside] + L-Fucose 1-phosphate [outside] <=> 2 Phosphate [outside] + L-Fucose 1-phosphate [inside] (rxn10188; conditional)
  requires: Hexose phosphate transport protein UhpT
Cl- [outside] <=> Cl- [inside] (rxn10473; conditional)
  requires: Chloride channel protein
H+ + Malonate => CO2 + Acetate (rxn12206; conditional)
  requires: Malonate decarboxylase delta subunit AND Phosphoribosyl-dephospho-CoA transferase (EC 2.7.7.-) AND Malonate decarboxylase gamma subunit AND Malonyl CoA acyl carrier protein transacylase (EC 2.3.1.39) AND Malonate decarboxylase alpha subunit AND Malonate decarboxylase beta subunit AND Triphosphoribosyl-dephospho-CoA synthetase (EC 2.7.8.25)
Malonate [outside] + Na+ [outside] <=> Malonate [inside] + Na+ [inside] (rxn12432; conditional)
  requires: Malonate transporter, MadM subunit AND Malonate transporter, MadL subunit